An enzyme

[Reaction]
* 1D-1-guanidino-3-amino-1,3-dideoxy-scyllo-inositol + pyruvate = 1D-1-guanidino-1-deoxy-3-dehydro-scyllo-inositol + L-alanine

[Reactions in KEGG]
* 1D-1-Guanidino-3-amino-1,3-dideoxy-scyllo-inositol + Pyruvate <=> 1D-1-Guanidino-1-deoxy-3-dehydro-scyllo-inositol + L-Alanine (R03502)

[Substrates]
* 1D-1-guanidino-3-amino-1,3-dideoxy-scyllo-inositol; pyruvate

[Products]
* 1D-1-guanidino-1-deoxy-3-dehydro-scyllo-inositol; L-alanine

[Pathways]
* Streptomycin biosynthesis (map00521)
* Biosynthesis of secondary metabolites (map01110)

The enzyme described above: 1D-1-guanidino-3-amino-1,3-dideoxy-scyllo-inositol transaminase
EC 2.6.1.56
Class: Transferases > Transferring nitrogenous groups > Transaminases
Systematic name: 1D-1-guanidino-3-amino-1,3-dideoxy-scyllo-inositol:pyruvate aminotransferase
Also called: guanidinoaminodideoxy-scyllo-inositol-pyruvate aminotransferase; L-alanine-N-amidino-3-(or 5-)keto-scyllo-inosamine transaminase

[Comment]
* L-Glutamate and L-glutamine can also act as amino donors.

[History]
* EC 2.6.1.56 created 1976

[References]
* Walker JB. Enzymatic reactions involved in streptomycin biosynthesis and metabolism. Lloydia 34:363-71 (1971) PMID:4376579
* Walker JB and Walker MS. Streptomycin biosynthesis. Transamination reactions involving inosamines and inosadiamines. Biochemistry 8:763-70 (1969) PMID:5781017
